Phosphoacetylglucosamine mutase (PCM1, YEL058W, UniProt P38628); also called PAGM, Acetylglucosamine phosphomutase, N-acetylglucosamine-phosphate mutase

Organism: Saccharomyces cerevisiae S288C
EC: 5.4.2.3
General function: Involved in intramolecular transferase activity, phosphotransferases
Specific function: Interconverts GlcNAc-6-P and GlcNAc-1-P

Pathways
Amino sugar and nucleotide sugar metabolism (PW002413); Amino sugar and nucleotide sugar metabolism (ec00520)

Reactions
N-acetyl-D-glucosamine 6-phosphate => N-Acetyl-glucosamine 1-phosphate
N-acetyl-D-glucosamine 6-phosphate <=> N-acetyl-alpha-D-glucosamine 1-phosphate
alpha-D-glucosamine 1-phosphate <=> Glucosamine 6-phosphate

Metabolites
N-Acetyl-glucosamine 1-phosphate; Glucosamine 6-phosphate; N-acetyl-D-glucosamine 6-phosphate; N-acetyl-alpha-D-glucosamine 1-phosphate; alpha-D-glucosamine 1-phosphate

Gene Ontology
Function: catalytic activity; binding; ion binding; cation binding; metal ion binding; magnesium ion binding; phosphoacetylglucosamine mutase activity; isomerase activity; intramolecular transferase activity; intramolecular transferase activity, phosphotransferases
Process: metabolic process; primary metabolic process; carbohydrate metabolic process

References
PMID 8119301, PMID 9169868, PMID 8174553, PMID 14562106, PMID 17330950, PMID 18407956